EC 3.5.1.54: allophanate hydrolase (BRENDA) (part 1 of 2)
Reaction: urea-1-carboxylate + H2O = 2 CO2 + 2 NH3
Class: Hydrolases > Acting on carbon-nitrogen bonds, other than peptide bonds > In linear amides
Synonyms: allophanate lyase, urea amidolyase, AtzF, TrzF, DUR1,2, KLLA0_E08119g, KlAH, UAL, PsAH, GbCGDNIH1_1744
BRENDA pathways: urea cycle
KEGG pathways: Microbial metabolism in diverse environments

Whitney, P.A.; Cooper, T.G. Urea carboxylase and allophanate hydrolase: two components of a multienzyme complex in Saccharomyces cerevisiae (1972), Biochem. Biophys. Res. Commun., 49, 45-51.
Organisms: Saccharomyces cerevisiae
Natural substrates and products: allophanate + H2O => CO2 + NH3 (2nd step in the degradation of urea)
Substrates and products: allophanate + H2O => CO2 + NH3
Specific activity: 7.65 µmol/min/mg
pH optimum: 7.9 (assay at)

Sumrada, R.A.; Cooper, T.G. Urea carboxylase and allophanate hydrolase are components of a multifunctional protein in yeast (1982), J. Biol. Chem., 257, 9119-9127.
Organisms: Saccharomyces cerevisiae
Natural substrates and products: allophanate + H2O => CO2 + NH3 (2nd step in the degradation of urea)
Substrates and products: allophanate + H2O => CO2 + NH3
Molecular weight: 204000 Da (sedimentation analysis)
Purification: component of a multienzyme complex, identical, multifunctional subunits

Nishiya,Y.; Toda, A.; Kawamura, Y. Production of urea amidolase by recombinant yeast and application to the enzymic determination of urea (1995), Seibutsu Shiro Bunseki, 18, 288-293.
Organisms: Cyberlindnera jadinii, Cyberlindnera jadinii CA (u)-37
Purification: as a component of urea amidolase, allophanate hydrolase domain inactivated, urea carboxylase activity detected [Cyberlindnera jadinii]

Maitz, G.S.; Haas, E.M.; Castric, P.A. Purification and properties of the allophanate hydrolase from Chlamydomonas reinhardii (1982), Biochim. Biophys. Acta, 714, 486-491.
Organisms: Chlamydomonas reinhardtii
Natural substrates and products: allophanate + H2O => CO2 + NH3 (2nd step in the degradation of urea)
Substrates and products: allophanate + H2O => CO2 + NH3
Inhibitors (-): 5,5'-dithiobis(2-nitrobenzoic acid); acetoacetic acid (Ki 0.3 mM); malonic acid; NEM (allophanate protects); oxaloacetic acid
Ki: 0.3 mM for acetoacetic acid
KM: 0.55 mM for allophanate
Specific activity: 19.3 µmol/min/mg
Molecular weight: 100000 Da (gel filtration); 110000 Da (PAGE)
pH optimum: 9
pH range: 7-10 (pH 7.0: about 65% of maximal activity, pH 10.0: about 30% of maximal activity)

Cheng, G.; Shapir, N.; Sadowsky, M.J.; Wackett, L.P. Allophanate hydrolase, not urease, functions in bacterial cyanuric acid metabolism (2005), Appl. Environ. Microbiol., 71, 4437-4445.
Organisms: Agrobacterium tumefaciens, Agrobacterium tumefaciens J14a, Herbaspirillum huttiense, Herbaspirillum huttiense NRRL B-12228, Ralstonia pickettii, Ralstonia pickettii D, Enterobacter cloacae, Enterobacter cloacae 99, Pseudomonas sp.
Protein: gene atzF [Agrobacterium tumefaciens, Agrobacterium tumefaciens J14a, Herbaspirillum huttiense, Herbaspirillum huttiense NRRL B-12228, Ralstonia pickettii, Ralstonia pickettii D]; Q9ALV2 [Enterobacter cloacae, Enterobacter cloacae 99]; atzF (Q936X2) (gene atzF) [Pseudomonas sp.]
Natural substrates and products: allophanate + H2O => NH3 + CO2 (the enzyme is involved in bacterial cyanuric acid metabolism) [Agrobacterium tumefaciens, Ralstonia pickettii, Pseudomonas sp., Herbaspirillum huttiense, Enterobacter cloacae, Herbaspirillum huttiense NRRL B-12228, Agrobacterium tumefaciens J14a, Ralstonia pickettii D, Enterobacter cloacae 99]
Substrates and products: allophanate + H2O => NH3 + CO2 [Agrobacterium tumefaciens, Ralstonia pickettii, Pseudomonas sp., Herbaspirillum huttiense, Enterobacter cloacae, Herbaspirillum huttiense NRRL B-12228, Agrobacterium tumefaciens J14a, Ralstonia pickettii D, Enterobacter cloacae 99]; allophanate also shows nonenzymatic decomposition, half-life at pH 8.0 is 50 h [Pseudomonas sp.]
pH optimum: 7.5 (assay at) [Pseudomonas sp.]
Temperature optimum: 30 °C (assay at) [Pseudomonas sp.]
Cloning: sequence analysis and comparison, and phylogenetic analysis [Agrobacterium tumefaciens, Ralstonia pickettii, Herbaspirillum huttiense, Enterobacter cloacae]
Names used: AtzF [Agrobacterium tumefaciens, Ralstonia pickettii, Pseudomonas sp., Herbaspirillum huttiense, Enterobacter cloacae]; TrzF [Enterobacter cloacae]; urea amidolyase [Enterobacter cloacae]

Shapir, N.; Cheng, G.; Sadowsky, M.J.; Wackett, L.P. Purification and characterization of TrzF: biuret hydrolysis by allophanate hydrolase supports growth (2006), Appl. Environ. Microbiol., 72, 2491-2495.
Organisms: Enterobacter cloacae, Enterobacter cloacae 99
Protein: Q9ALV2 (gene trzF) [Enterobacter cloacae, Enterobacter cloacae 99]
Natural substrates and products: allophanate + H2O => NH3 + CO2 [Enterobacter cloacae, Enterobacter cloacae 99]
Substrates and products: allophanate + H2O -> NH3 + CO2 [Enterobacter cloacae, Enterobacter cloacae 99]; biuret + H2O -> ? [Enterobacter cloacae, Enterobacter cloacae 99]; malonamic acid + H2O -> ? [Enterobacter cloacae, Enterobacter cloacae 99]; malonamide + H2O -> ? [Enterobacter cloacae, Enterobacter cloacae 99]
Metals and ions: the enzyme contains no metal ions [Enterobacter cloacae]
Inhibitors (-): phenyl phosphorodiamidate [Enterobacter cloacae]
KM: 0.68 mM for allophanate (pH 7.4, 25°C, recombinant enzyme) [Enterobacter cloacae]
kcat: 6 s-1 for allophanate (pH 7.4, 25°C, recombinant enzyme) [Enterobacter cloacae]
Specific activity: 9.3 µmol/min/mg (purified recombinant enzyme) [Enterobacter cloacae]
Subunits: dimer (2 * 68000, His-tagged recombinant enzyme, SDS-PAGE, 2 * 65401, sequence calculation) [Enterobacter cloacae]
Molecular weight: 65401 Da (2 * 68000, His-tagged recombinant enzyme, SDS-PAGE, 2 * 65401, sequence calculation) [Enterobacter cloacae]; 68000 Da (2 * 68000, His-tagged recombinant enzyme, SDS-PAGE, 2 * 65401, sequence calculation) [Enterobacter cloacae]; 144000 Da (His-tagged recombinant enzyme, gel filtration) [Enterobacter cloacae]
pH optimum: 7.4 (assay at) [Enterobacter cloacae]
Temperature optimum: 25 °C (assay at) [Enterobacter cloacae]
Cloning: gene trzF, overexpression of His-tagged enzyme in presence of a chaperone in Escherichia coli strain BL21(DE3) [Enterobacter cloacae]
Names used: AtzF [Enterobacter cloacae]; TrzF [Enterobacter cloacae]; urea amidolyase [Enterobacter cloacae]

Kanamori, T.; Kanou, N.; Kusakabe, S.; Atomi, H.; Imanaka, T. Allophanate hydrolase of Oleomonas sagaranensis involved in an ATP-dependent degradation pathway specific to urea (2005), FEMS Microbiol. Lett., 245, 61-65.
Organisms: Oleomonas sagaranensis, Oleomonas sagaranensis HD-1
Protein: isolated from an oil field in Sagara, Japan [Oleomonas sagaranensis, Oleomonas sagaranensis HD-1]
Reaction and mechanism: urea-1-carboxylate + H2O = 2 CO2 + 2 NH3 (the catalytic triad consists of residues Ser177, Ser153, and Lys79) [Oleomonas sagaranensis]
Natural substrates and products: allophanate + H2O => NH3 + CO2 (the enzyme forms an alternative urea degradation pathway with the urea carboxylase, EC 6.3.4.6) [Oleomonas sagaranensis, Oleomonas sagaranensis HD-1]
Substrates and products: allophanate + H2O => NH3 + CO2 [Oleomonas sagaranensis, Oleomonas sagaranensis HD-1]
KM: 0.042 mM for allophanate (pH 9.5, recombinant enzyme) [Oleomonas sagaranensis]
Specific activity: 108 µmol/min/mg (purified recombinant enzyme, substrate allophanate) [Oleomonas sagaranensis]
Subunits: dimer (2 * 61999, sequence calculation) [Oleomonas sagaranensis]
Molecular weight: 61999 Da (2 * 61999, sequence calculation) [Oleomonas sagaranensis]; 138000 Da (gel filtration, recombinant enzyme) [Oleomonas sagaranensis]
pH optimum: 7.5 (assay at) [Oleomonas sagaranensis]
Temperature optimum: 25 °C (assay at) [Oleomonas sagaranensis]
Cloning: overexpression in Escherichia coli strain BL21(DE3) [Oleomonas sagaranensis]
Purification: recombinant enzyme from Escherichia coli strain BL21(DE3) by ultracentrifucation, ion exchange chromatography, and gel filtration, 2.8fold to homogeneity [Oleomonas sagaranensis]

Shapir, N.; Sadowsky, M.J.; Wackett, L.P. Purification and characterization of allophanate hydrolase (AtzF) from Pseudomonas sp. strain ADP (2005), J. Bacteriol., 187, 3731-3738.
Organisms: Pseudomonas sp.
Protein: atzF (Q936X2) (gene atzF)
Natural substrates and products: allophanate + H2O => NH3 + CO2
Substrates and products: allophanate + H2O -> NH3 + CO2; biuret + H2O -> ?; malonamic acid + H2O -> ?; malonamic acid + hydroxylamine -> malonohydroxamate + ? (hydroxylamine trapping activity); substrate specificity, no activity with methyl allophanate, hydantoic acid, oxamic acid, hydroxyurea, methyl carbamate, N-methylurea, acetylurea, 1-acetyl-2-thiourea, and semicarbazide, no activity with rhodanine, rhodanine-3-acetic acid, 3-aminorhodanine, (4R)-(-)-2-thioxo-4-thiazolidinecarboxylic acid, (-)-2-oxo-4-thiazolinecarboxylic acid, and 2-amino-5-bromothiazol
Inhibitors (-): phenyl phosphorodiamidate
Ki: 3.2 mM for phenyl phosphorodiamidate (pH 9.5, recombinant enzyme)
KM: 1.5 mM for allophanate (pH 9.5, recombinant enzyme); 5.3 mM for malonamic acid (pH 9.5, recombinant enzyme)
kcat: 0.1 s-1 for malonamic acid (pH 9.5, recombinant enzyme); 16.4 s-1 for allophanate (pH 9.5, recombinant enzyme)
Variants: K91A (site-directed mutagenesis, inactive mutant); S165A (site-directed mutagenesis, inactive mutant); S189A (site-directed mutagenesis, inactive mutant)
Subunits: tetramer (4 * 66223, sequence calculation)
Molecular weight: 66223 Da (4 * 66223, sequence calculation); 260000 Da (gel filtration, recombinant enzyme)
pH optimum: 9.5 (recombinant enzyme)
pH range: 8-11.3 (recombinant enzyme)
Cloning: gene atzF, expression of the His-tagged wild-type and mutant enzymes in Escherichia coli strain BL21(DE3)
Purification: recombinant His-tagged wild-type and mutant enzymes from Escherichia coli strain BL21(DE3) by nickel affinity chromatography
Names used: AtzF

Jacques, D.A.; Langley, D.B.; Kuramitsu, S.; Yokoyama, S.; Trewhella, J.; Guss, J.M. The structure of TTHA0988 from Thermus thermophilus, a KipI-KipA homologue incorrectly annotated as an allophanate hydrolase (2011), Acta Crystallogr. Sect. D, 67, 105-111.
Organisms: Thermus thermophilus
Organism: no activity in

Balotra, S.; Newman, J.; French, N.G.; Briggs, L.J.; Peat, T.S.; Scott, C. Crystallization and preliminary X-ray diffraction analysis of the amidase domain of allophanate hydrolase from Pseudomonas sp. strain ADP (2014), Acta crystallogr. Sect. F, 70, 310-315.
Organisms: Pseudomonas sp.
Protein: atzF (Q936X2) (gene atzF)
Natural substrates and products: allophanate + H2O => 2 CO2 + 2 NH3 (the reverse reaction is catalyzed by urea carboxylase)
Substrates and products: allophanate + H2O => 2 CO2 + 2 NH3
Function: evolution (allophanate hydrolase is a member of the amidase family of enzymes that possess a conserved serine- and glycine-rich motif, the so-called amidase signature sequence); metabolism (allophanate hydrolase also participates in the cyanuric acid mineralization pathway, in which the cyanuric acid ring is hydrolytically opened by cyanuric acid hydrolase (AtzD or TrzD, EC 3.5.2.15) forming the unstable metabolite carboxybiuret, which spontaneously decarboxylates to form biuret. Allophanate is produced from biuret by AtzE (biuret hydrolase; EC 3.5.1.84) via a single deamination. Hydrolysis of allophanate is then carried out by allophanate hydrolase. Both pathways, cyanuric acid mineralization pathway and urea carboxylase pathway, depend upon allophanate deamination by allophanate hydrolase to avoid spontaneous decarboxylation (and urea formation))
Variants: construction of the gene encoding C-terminally truncated AtzF mutant, AtzF467
Subunits: homohexamer (6 * 50000, recombinant enzyme, SDS-PAGE)
Molecular weight: 50000 Da (6 * 50000, recombinant enzyme, SDS-PAGE); 360000 Da (gel filtration)
Crystal structure: purified full-length wild-type enzyme and truncated mutant enzyme, trypsin-treated AtzF (in situ proteolysis) from 1 M ammonium sulfate, 1 M lithium sulfate, 0.1 M Tris-HCl, pH 8.5, AtzF467 crystals grown from 20% w/v PEG 6000, 0.1 M Na MES pH 6.5, 0.2 M calcium chloride, are used in microseeding for truncated AtzF crystal growth from 11% w/v PEG 3350, 2% Tacsimate, pH 5.0, X-ray diffraction structure determination and analysis at 2.5 A resolution
Cloning: gene atzF, DNA and amino acid sequence determination and analysis, recombinant expression of functional His-tagged enzyme in Escherichia coli strain BL21 (lambdaDE3)
Purification: recombinant active His-tagged enzyme from Escherichia coli strain BL21 (lambdaDE3) by nickel affinity chromatography and gel filtration to about 98% purity and apparent homogeneity
Names used: AtzF

Balotra, S.; Newman, J.; Cowieson, N.P.; French, N.G.; Campbell, P.M.; Briggs, L.J.; Warden, A.C.; Easton, C.J.; Peat, T.S.; Scott, C. X-ray structure of the amidase domain of AtzF, the allophanate hydrolase from the cyanuric acid-mineralizing multienzyme complex (2015), Appl. Environ. Microbiol., 81, 470-480.
Organisms: Pseudomonas sp.
Protein: atzF (Q936X2) (gene atzF)
Natural substrates and products: allophanate + H2O -> 2 CO2 + 2 NH3
Substrates and products: allophanate + H2O -> 2 CO2 + 2 NH3 (the N-terminal domain of allophanate hydrolase deaminates allophanate to produce ammonia and N-carboxycarbamate, while the smaller C-terminal domain seems not to be required for cataytic activity, overview)
KM: Michaelis-Menten kinetics
Function: evolution (the positions of the amino acids essential for catalysis (Ser165, Ser189, and Lys91) and substrate binding (Tyr320 and Arg328), are highly conserved); the N-terminal amidase domain of the enzyme reveals that it is highly homologous to allophanate hydrolases involved in a different catabolic process in other organisms (i.e., the mineralization of urea), structure analysis, overview. The smaller C-terminal domain does not appear to have a physiologically relevant catalytic function. AtzF forms a large, ca. 660-kDa, multienzyme complex with AtzD and AtzE that is capable of mineralizing cyanuric acid. The function of this complex may be to channel substrates from one active site to the next, effectively protecting unstable metabolites, such as allophanate, from solvent-mediated decarboxylation to a dead-end metabolic product. The positions of the amino acids essential for catalysis (Ser165, Ser189, and Lys91) and substrate binding (Tyr320 and Arg328), are highly conserved
Variants: H488A (site-directed mutagenesis, the mutant shows similar activity as the wild-type enzyme below pH 8.0, but slightly reduced activity above pH 8.0); construction of the gene encoding C-terminally truncated AtzF mutant, AtzF467, the mutant shows similar activity as the wild-type enzyme below pH 8.0, but slightly reduced activity above pH 8.0
Subunits: dimer (C-terminally truncated enzyme mutant, AtzF467, small-angle X-ray scattering); homotetramer (the full-length wild-type enzyme is a homotetramer in solution, small-angle X-ray scattering); AtzF has two main domains: the catalytic domain and a second all-alpha-helical domain that forms the dimer interface. The C-terminal domain has a function in coordinating the quaternary structure of the enzyme. AtzF forms a large, ca. 660-kDa, multienzyme complex with AtzD and AtzE that is capable of mineralizing cyanuric acid
pH optimum: 7-9.5 (assay at)
Temperature optimum: 28 °C
Temperature range: 28-45 °C (maximal activity at 28°C, 50% of maximal activity at 45°C)
Crystal structure: purified recombinant wild-type and mutant enzymes, from a reservoir containing 11 to 14% w/v PEG 3350 and 2% Tacsimate reagent, pH 5.0, at 20°C, X-ray diffraction structure determination and analysis at 2.5 A resolution, molecular replacement
Cloning: gene atzF, sequence comparisons, recombinant expression of wild-type and mutant enzymes in Escherichia coli strain BL21(lambdaDE3)
Purification: recombinant wild-type and mutant enzymes from Escherichia coli strain BL21(lambdaDE3)
Names used: AtzF

Lin, Y.; St Maurice, M. The structure of allophanate hydrolase from Granulibacter bethesdensis provides insights into substrate specificity in the amidase signature family (2013), Biochemistry, 52, 690-700.
Organisms: Granulibacter bethesdensis, Granulibacter bethesdensis ATCC BAA-1260
Protein: GbCGDNIH1_1744 (Q0BRB0) (gene CGDNIH1) [Granulibacter bethesdensis, Granulibacter bethesdensis ATCC BAA-1260]
Natural substrates and products: allophanate + H2O -> 2 CO2 + 2 NH3 [Granulibacter bethesdensis, Granulibacter bethesdensis ATCC BAA-1260]
Substrates and products: allophanate + H2O -> 2 CO2 + 2 NH3 (the enzyme exhibits high specificity for allophanate) [Granulibacter bethesdensis, Granulibacter bethesdensis ATCC BAA-1260]
KM: kinetics of wild-type and mutant enzymes, overview [Granulibacter bethesdensis]; 0.1 mM for allophanate (pH 7.4, 25°C, recombinant wild-type enzyme) [Granulibacter bethesdensis]
kcat: 18.2 s-1 for allophanate (pH 7.4, 25°C, recombinant wild-type enzyme) [Granulibacter bethesdensis]
kcat/KM: 0.0000017 mM-1 s-1 for allophanate (pH 7.4, 25°C, mutant R307A) [Granulibacter bethesdensis]; 0.0000036 mM-1 s-1 for allophanate (pH 7.4, 25°C, mutant R307M) [Granulibacter bethesdensis]; 0.0000071 mM-1 s-1 for allophanate (pH 7.4, 25°C, mutant Y299A/R307M) [Granulibacter bethesdensis]; 0.000019 mM-1 s-1 for allophanate (pH 7.4, 25°C, mutant Y299F/R307M) [Granulibacter bethesdensis]; 0.000027 mM-1 s-1 for allophanate (pH 7.4, 25°C, mutant Y299A/R307A) [Granulibacter bethesdensis]; 0.0024 mM-1 s-1 for allophanate (pH 7.4, 25°C, mutant Y299A) [Granulibacter bethesdensis]; 0.0035 mM-1 s-1 for allophanate (pH 7.4, 25°C, mutant Y299F) [Granulibacter bethesdensis]; 182 mM-1 s-1 for allophanate (pH 7.4, 25°C, recombinant wild-type enzyme) [Granulibacter bethesdensis]
Function: evolution (the enzyme belongs to the amidase signature family, which is characterized by a conserved block of 130 amino acids rich in Gly and Ser and a Ser-cisSer-Lys catalytic triad) [Granulibacter bethesdensis]; metabolism (allophanate hydrolase catalyzes the hydrolysis of allophanate, an intermediate in atrazine degradation and urea catabolism pathways, to NH3 and CO2) [Granulibacter bethesdensis]; Tyr299 and Arg307 seem to serve to anchor and orient the substrate for attack by the catalytic nucleophile, Ser172, nucleophilic attack by serine results in a covalent tetrahedral intermediate that is stabilized by an oxyanion hole. After displacement of ammonia, the covalent intermediate is hydrolyzed to release the product. The unique C-terminal domain is conserved, but it does not contribute to catalysis or to the structural integrity of the core domain, suggesting that it may play a role in mediating transient and specific interactions with the urea carboxylase component of urea amidolyase. Active site architecture and structure-function analysis, overview [Granulibacter bethesdensis]
Variants: R307A (site-directed mutagenesis, the mutant shows highly reduced activity compared to the wild-type enzyme) [Granulibacter bethesdensis]; R307M (site-directed mutagenesis, the mutant shows highly reduced activity compared to the wild-type enzyme) [Granulibacter bethesdensis]; Y299A (site-directed mutagenesis, the mutant shows reduced activity compared to the wild-type enzyme) [Granulibacter bethesdensis]; Y299A/R307A (site-directed mutagenesis, the mutant shows highly reduced activity compared to the wild-type enzyme) [Granulibacter bethesdensis]; Y299A/R307M (site-directed mutagenesis, the mutant shows highly reduced activity compared to the wild-type enzyme) [Granulibacter bethesdensis]; Y299F (site-directed mutagenesis, the mutant shows reduced activity compared to the wild-type enzyme) [Granulibacter bethesdensis]; Y299F/R307A (site-directed mutagenesis, the mutant shows highly reduced activity compared to the wild-type enzyme) [Granulibacter bethesdensis]; Y299F/R307M (site-directed mutagenesis, the mutant shows highly reduced activity compared to the wild-type enzyme) [Granulibacter bethesdensis]
Subunits: x * 65000, about, recombinant His8-tagged enzyme, SDS-PAGE [Granulibacter bethesdensis]
Molecular weight: 65000 Da (x * 65000, about, recombinant His8-tagged enzyme, SDS-PAGE) [Granulibacter bethesdensis]
pH optimum: 7.4 (assay at) [Granulibacter bethesdensis]
Temperature optimum: 25 °C (assay at) [Granulibacter bethesdensis]
Crystal structure: purified enzyme free or in complex with the substrate analog malonate, hanging-drop vapor diffusion method, mixing of 4 mg/ml protein in 10 mM HEPES, pH 8.0, 50 mM NaCl, and 1 mM DTT, with reservoir solution in a 1:1 ratio to a final volume of 0.005 ml, the latter containing 100 mM PIPES, pH 6.5, and 1.04 M sodium malonate, room temperature, 2 months, followed by microseeding, 5-15 days, X-ray diffraction structure determination and analysis at 2.2-2.8 A resolution, molecular replacement [Granulibacter bethesdensis]
Cloning: gene CGDNIH1, expression of N-terminally His8-tagged wild-type and mutant enzymes in Escherichia coli strain HMS174 (DE3) [Granulibacter bethesdensis]
Purification: recombinant N-terminally His8-tagged wild-type and mutant enzymes from Escherichia coli strain HMS174 (DE3) by nickel affinity chromatography, dialysis, and anion exchange chromatography [Granulibacter bethesdensis]

Fan, C.; Li, Z.; Yin, H.; Xiang, S. Structure and function of allophanate hydrolase (2013), J. Biol. Chem., 288, 21422-21432.
Organisms: Kluyveromyces lactis
Protein: Q6CP22
Reaction and mechanism: urea-1-carboxylate + H2O = 2 CO2 + 2 NH3 (two-step reaction catalytic mechanism of the C-domain, overview. The C-domain probably catalyzes a distinct form of decarboxylation reaction)
Function: the enzyme's N and C domains catalyze sequential reactions, overview; physiological function (allophanate hydrolase is essential for urea utilization. The enzyme also has important functions in the eukaryotic pyrimidine nucleic acid precursor degradation pathway, the yeast-hypha transition that several pathogens utilize to escape the host defense, and an s-triazine herbicide degradation pathway in soil bacteria)
Variants: G559E/G572E (site-directed mutagenesis, crystal structure analysis, the mutant shows 14fold increaed Km for allophanate, and reduced substrate binding at the N-domain active site, but is catalytically active); generation of isolated domains; S177A (site-directed mutagenesis, crystal structure analysis)
Subunits: dimer (enzyme domain architecture, overview. Both the N- and the C-domains require dimerization for their optimal activities)
Crystal structure: purified recombinant wild-type and mutant His-tagged SeMet-substituted enzymes, sitting drop vapour diffusion method, mixing of 10 mg/ml protein in 20 mM Tris/HCl, pH 7.5, 200 mM NaCl, 2-10 mM DTT, with reservoir containing 16% PEG 8000, 20% glycerol, and 0.04 M potassium phosphate, and 100 mM sodium/potassium tartrate, 20°C, X-ray diffraction structure determination and analysis at 2.5-2.6 A resolution, molecular replacement
Cloning: recombinant expression of wild-type and mutant His-tagged SeMet-substituted enzymes in Escherichia coli strain BL21 Star(DE3)
Purification: recombinant wild-type and mutant His-tagged SeMet-substituted enzymes from Escherichia coli strain BL21 Star(DE3) by nickel affinity chromatography and gel filtration

Zhao, J.; Zhu, L.; Fan, C.; Wu, Y.; Xiang, S. Structure and function of urea amidolyase (2018), Biosci. Rep., 38, pii: BSR20171617.
Organisms: Kluyveromyces lactis, Kluyveromyces lactis ATCC 8585, Kluyveromyces lactis CBS 2359, Kluyveromyces lactis DSM 70799, Kluyveromyces lactis NBRC 1267, Kluyveromyces lactis NRRL Y-1140, Kluyveromyces lactis WM37
Protein: Q6CP22 [Kluyveromyces lactis, Kluyveromyces lactis ATCC 8585, Kluyveromyces lactis CBS 2359, Kluyveromyces lactis DSM 70799, Kluyveromyces lactis NBRC 1267, Kluyveromyces lactis NRRL Y-1140, Kluyveromyces lactis WM37]
Natural substrates and products: urea-1-carboxylate + H2O -> 2 CO2 + 2 NH3 [Kluyveromyces lactis, Kluyveromyces lactis CBS 2359, Kluyveromyces lactis ATCC 8585, Kluyveromyces lactis DSM 70799, Kluyveromyces lactis NBRC 1267, Kluyveromyces lactis NRRL Y-1140, Kluyveromyces lactis WM37]
Substrates and products: allophanate is produced at the active site of the UC C-terminal domain and is translocated to that of the AH N-domain for subsequent reaction. Allophanate is translocated from the active site of UC C-terminal domain to that of the AH N-domain via diffusion through solvent, instead of being channeled through the dimer [Kluyveromyces lactis, Kluyveromyces lactis CBS 2359, Kluyveromyces lactis ATCC 8585, Kluyveromyces lactis DSM 70799, Kluyveromyces lactis NBRC 1267, Kluyveromyces lactis NRRL Y-1140, Kluyveromyces lactis WM37]
Function: metabolism (urea amidolyase catalyzes the conversion of urea to ammonium, the essential first step in utilizing urea as a nitrogen source) [Kluyveromyces lactis]; urea amidolyase is composed of urea carboxylase (UC) and allophanate hydrolase (AH) domains. UC converts urea to allophanate, and AH subsequently converts it to ammonium. The AH domain is composed of N- and C-domains, which catalyze sequential reactions in the allophanate to ammonium conversion [Kluyveromyces lactis]
Variants: G559E/G572E (site-directed mutagenesis, the mutant shows abolished activity) [Kluyveromyces lactis]; generation of the KlUADELTABCCP construct via insertion a stop codon after base pair 5223 [Kluyveromyces lactis]; S177A (site-directed mutagenesis, the mutation inactivates the isolated KlAH) [Kluyveromyces lactis]
Subunits: homodimer (2 * 190000, recombinant enzyme, SDS-PAGE) [Kluyveromyces lactis]; analysis of interactions between the KlUA monomers [Kluyveromyces lactis]; urea amidolyase is composed of urea carboxylase (UC) and allophanate hydrolase (AH) domains. KlUC and KlAH are monomeric and dimeric in solution, respectively. The relatively smaller UC-AH interface therefore does not play a major role in the UA holo-enzyme assembly. In the isolated KlAH, the active sites are located near the dimer interface. The extensive interactions at the dimer interface most likely stabilize the structure of the active sites. Consistent with this, the G559E/G572E mutation that renders the isolated KlAH monomeric severely inhibited its activity [Kluyveromyces lactis]
Molecular weight: 400000 Da (gel filtration) [Kluyveromyces lactis]
pH optimum: 8 (assay at) [Kluyveromyces lactis]
Crystal structure: purified recombinant His-tagged enzyme, sitting drop vapor diffusion method, mixing of protein in 0.5 mM urea, 0.5 mM ADP, and 0.5 mM sodium malonate, pH 7.0, with reservoir solution containing 0.1 M Tris/HCl, pH 7.5, 0.2 M ammonium sulfate, 12% PEG 8000, and 2% PEG 3350, X-ray diffraction structure determination and analysis at 6.5 A resolution, modelling by molecular replacement method using the structures of KlUC (PDB 3VA7) and KlAH (PDB 4ISS) as search models [Kluyveromyces lactis]
Cloning: gene KLLA0_E08119g, phylogenetic analysis, recombinant expression of His-tagged wild-type and mutant enzymes in Escherichia coli strain BL21(DE3)Star [Kluyveromyces lactis]
Purification: recombinant His-tagged wild-type and mutant enzymes from Escherichia coli strain BL21(DE3)Star by nickel affinity chromatography and gel filtration [Kluyveromyces lactis]
Names used: KlAH [Kluyveromyces lactis]; KLLA0_E08119g [Kluyveromyces lactis]; urea amidolyase [Kluyveromyces lactis]

Lin, Y.; Boese, C.; St. Maurice, M. The urea carboxylase and allophanate hydrolase activities of urea amidolyase are functionally independent (2016), Protein Sci., 25, 1812-1824 .
Organisms: Candida albicans, Candida albicans ATCC MYA-2876, Granulibacter bethesdensis, Granulibacter bethesdensis ATCC BAA-1260, Granulibacter bethesdensis CGDN1H1, Pseudomonas syringae pv. tomato, Pseudomonas syringae pv. tomato ATCC BAA-871D-5, Pseudomonas syringae pv. tomato DC3000, Saccharomyces cerevisiae, Saccharomyces cerevisiae ATCC 204508, Pseudomonas syringae pv. tomato ATCC BAA-871
Protein: A0A1D8PDC6 [Candida albicans, Candida albicans ATCC MYA-2876]; GbCGDNIH1_1744 (Q0BRB0) [Granulibacter bethesdensis, Granulibacter bethesdensis ATCC BAA-1260, Granulibacter bethesdensis CGDN1H1]; DUR1,2 (P32528) [Saccharomyces cerevisiae, Saccharomyces cerevisiae ATCC 204508]
Natural substrates and products: urea-1-carboxylate + H2O <=> 2 CO2 + 2 NH3 [Saccharomyces cerevisiae, Granulibacter bethesdensis, Pseudomonas syringae pv. tomato, Candida albicans, Pseudomonas syringae pv. tomato DC3000, Pseudomonas syringae pv. tomato ATCC BAA-871D-5, Pseudomonas syringae pv. tomato ATCC BAA-871, Candida albicans ATCC MYA-2876, Granulibacter bethesdensis ATCC BAA-1260, Saccharomyces cerevisiae ATCC 204508, Granulibacter bethesdensis CGDN1H1]
Inhibitors (-): the addition of inactive PsAHS179A reduces the overall catalytic activity by competitively binding to PsUC [Pseudomonas syringae pv. tomato]
KM: Michaelis-Menten kinetics [Saccharomyces cerevisiae, Granulibacter bethesdensis, Pseudomonas syringae pv. tomato, Candida albicans]; 0.1 mM for urea-1-carboxylate (pH 7.3, temperature not specified in the publication, urea amidolyase) [Granulibacter bethesdensis]; 0.15 mM for urea-1-carboxylate (pH 7.3, temperature not specified in the publication, allophanate hydrolase with urea carboxylase in a 1:1 molar ratio) [Pseudomonas syringae pv. tomato]; 0.21 mM for urea-1-carboxylate (pH 7.3, temperature not specified in the publication, allophanate hydrolase) [Granulibacter bethesdensis]; 0.22 mM for urea-1-carboxylate (pH 7.3, temperature not specified in the publication, allophanate hydrolase) [Pseudomonas syringae pv. tomato]; 0.23 mM for urea-1-carboxylate (pH 7.3, temperature not specified in the publication, urea amidolyase) [Saccharomyces cerevisiae, Candida albicans]
kcat: 11 s-1 for urea-1-carboxylate (pH 7.3, temperature not specified in the publication, allophanate hydrolase with urea carboxylase in a 1:1 molar ratio) [Pseudomonas syringae pv. tomato]; 12 s-1 for urea-1-carboxylate (pH 7.3, temperature not specified in the publication, allophanate hydrolase) [Pseudomonas syringae pv. tomato]; 15 s-1 for urea-1-carboxylate (pH 7.3, temperature not specified in the publication, allophanate hydrolase) [Granulibacter bethesdensis]; 18 s-1 for urea-1-carboxylate (pH 7.3, temperature not specified in the publication, urea amidolyase) [Granulibacter bethesdensis]; 24 s-1 for urea-1-carboxylate (pH 7.3, temperature not specified in the publication, urea amidolyase) [Candida albicans]; 32 s-1 for urea-1-carboxylate (pH 7.3, temperature not specified in the publication, urea amidolyase) [Saccharomyces cerevisiae]
kcat/KM: 54.54 mM-1 s-1 for urea-1-carboxylate (pH 7.3, temperature not specified in the publication, allophanate hydrolase) [Pseudomonas syringae pv. tomato]; 71.4 mM-1 s-1 for urea-1-carboxylate (pH 7.3, temperature not specified in the publication, allophanate hydrolase) [Granulibacter bethesdensis]; 73.3 mM-1 s-1 for urea-1-carboxylate (pH 7.3, temperature not specified in the publication, allophanate hydrolase with urea carboxylase in a 1:1 molar ratio) [Pseudomonas syringae pv. tomato]; 104.35 mM-1 s-1 for urea-1-carboxylate (pH 7.3, temperature not specified in the publication, urea amidolyase) [Candida albicans]; 139.13 mM-1 s-1 for urea-1-carboxylate (pH 7.3, temperature not specified in the publication, urea amidolyase) [Saccharomyces cerevisiae]; 180 mM-1 s-1 for urea-1-carboxylate (pH 7.3, temperature not specified in the publication, urea amidolyase) [Granulibacter bethesdensis]
Function: evolution (urea carboxylase (UC) and allophanate hydrolase (A) display a close evolutionary and functional association. The inter-domain coupling efficiency is low in both bacterial and yeast UAL) [Saccharomyces cerevisiae, Granulibacter bethesdensis, Pseudomonas syringae pv. tomato, Candida albicans]; malfunction (the addition of inactive PsAHS179A reduces the overall catalytic activity by competitively binding to PsUC) [Pseudomonas syringae pv. tomato]; urea amidolyase (UAL) comprised of two enzymatic components: urea carboxylase (UC) and allophanate hydrolase. The urea carboxylase and allophanate hydrolase activities of urea amidolyase are functionally independent. Allophanate is not directly channeled from PsUC to PsAH [Candida albicans]; urea amidolyase (UAL) comprises two enzymatic components: urea carboxylase (UC) and allophanate hydrolase. The urea carboxylase and allophanate hydrolase activities of urea amidolyase are functionally independent. Allophanate is not directly channeled from PsUC to PsAH [Saccharomyces cerevisiae, Granulibacter bethesdensis]; urea amidolyase (UAL) comprises two enzymatic components: urea carboxylase (UC) and allophanate hydrolase. The urea carboxylase and allophanate hydrolase activities of urea amidolyase are functionally independent. PsAH and PsUC do not influence each other's enzyme activities. Allophanate is not directly channeled from PsUC to PsAH [Pseudomonas syringae pv. tomato]; physiological function (urea amidolyase (UAL) is a multifunctional biotin-dependent enzyme that contributes to both bacterial and fungal pathogenicity by catalyzing the ATP-dependent cleavage of urea into ammonia and CO2. Urea amidolyase is comprised of two enzymatic components: urea carboxylase (UC) and allophanate hydrolase (A)) [Saccharomyces cerevisiae, Granulibacter bethesdensis, Pseudomonas syringae pv. tomato, Candida albicans]
Variants: S179A (site-directed mutagenesis) [Pseudomonas syringae pv. tomato]
pH optimum: 7.3 (assay at) [Saccharomyces cerevisiae, Granulibacter bethesdensis, Pseudomonas syringae pv. tomato, Candida albicans]
Cloning: recombinant expression of His-tagged wild-type and mutant enzymes in Escherichia coli strain BL21(DE3) [Pseudomonas syringae pv. tomato]
Purification: recombinant wild-type and mutant enzymes from Escherichia coli strain BL21(DE3) by nickel affinity chromatography, untagged PsAH does not copurify with His-tagged PsUC, nor does untagged PsUC co-purify with His-tagged PsAH [Pseudomonas syringae pv. tomato]
Names used: DUR1,2 [Saccharomyces cerevisiae]; PsAH [Pseudomonas syringae pv. tomato]; UAL [Saccharomyces cerevisiae, Granulibacter bethesdensis, Pseudomonas syringae pv. tomato, Candida albicans]; urea amidolyase [Saccharomyces cerevisiae, Granulibacter bethesdensis, Pseudomonas syringae pv. tomato, Candida albicans]